Pathway figure: Estimation of multi-factor mediated dysregulations affected by the module
Paper: Identifying core gene modules in glioblastoma based on multilayer factor-mediated dysfunctional regulatory networks through integrating multi-dimensional genomic data. Yanyan Ping, et al. Nucleic Acids Res. 2015 Feb 27;43(4):1997-2007. PMC4344511, Figure 4
Automatic matches of the figure's words to Homo sapiens gene names (unchecked): KIT, AVIL, YWHAB, ELL, SNX6, ADAM12, C2, EGF, PTEN, TF, CTCF, INA, EGFR, AHR, ANXA2

Caption: Estimation of multi-factor mediated dysregulations affected by the module. (A) The cancer associated biological processes (top) and pathways (bottom) enriched by the dysregulated genes of 17 member genes. (B) The transcription factors account for most of dysfunctions of dysregulated genes. (C) Nine member genes affect ‘epidermal growth factor receptor signaling pathway’ through distinct dysregulation of their dysregulated genes. The dysregulation of dysregulated genes is arranged in order: copy number, methylation, miRNA, TF. The genes mentioned in the text are labeled by arrows. (D) The literature-curated dysregulated relationships linked with EGFR.
